CGP 35348
Mus musculus, Comparative Toxicogenomics Database, MeSH C066430

Effects on cell and tissue processes:
- CGP 35348 inhibits the reaction [Baclofen results in decreased excitatory postsynaptic potential], in Cerebral Cortex, Neurons (PMID 15254073)
